# starch-binding outer membrane protein SusE/F
KEGG ortholog K21571
Symbol: susE_F

Functional classification:
  KEGG Orthology (KO) > Not Included in Pathway or Brite > Unclassified: signaling and cellular processes > Structural proteins

References:
  Cho KH and Salyers AA. Biochemical analysis of interactions between outer membrane proteins that contribute to starch utilization by Bacteroides thetaiotaomicron. J Bacteriol 183:7224-30 (2001) PMID:11717282
  Reeves AR et al. Characterization of four outer membrane proteins that play a role in utilization of starch by Bacteroides thetaiotaomicron. J Bacteriol 179:643-9 (1997) PMID:9006015
